Pathway: UMP biosynthesis via de novo pathway
Organism: Dehalococcoides mccartyi (strain ATCC BAA-2266 / KCTC 15142 / 195) (Dehalococcoides ethenogenes (strain 195))

Class: Pyrimidine metabolism

Sub-pathway: (S)-dihydroorotate from bicarbonate
Step 2 of 3: Aspartate carbamoyltransferase catalytic subunit, gene pyrB (DET1199), UniProt Q3Z787, EC 2.1.3.2
  carbamoyl phosphate + L-aspartate = N-carbamoyl-L-aspartate + phosphate + H(+) [RHEA:20013]
  Evidence for the pathway: by sequence model

Sub-pathway: UMP from orotate
Step 2 of 2: Orotidine 5'-phosphate decarboxylase, gene pyrF (DET0013), UniProt Q3ZAI1, EC 4.1.1.23
  orotidine 5'-phosphate + H(+) = UMP + CO2 [RHEA:11596]
  Evidence for the pathway: by sequence model
